Organism: Bos taurus
Type: enzyme
General function: Energy production and conversion

## Associated metabolites
Hydrogen

Protein: ATP synthase subunit a (UniProt Q85E97, BMDBP00746)